RRAS2 (related RAS viral (r-ras) oncogene homolog 2)
Signalling relations curated in SPIKE. Organism: Homo sapiens.

- Interacts with: PAWR (IP) [PMID 16169070]; LGALS4 (IP) [PMID 16169070]; ARAF (Y2H) [PMID 12620389, 17145710]; RABAC1 (IP) [PMID 16189514]; ZHX2 (Y2H) [PMID 12620389]; RASSF5 (IP) [PMID 16713569]; RAPGEF4 (IP) [PMID 16713569]; RIN1 (IP) [PMID 16189514]; PWAR4 (Y2H) [PMID 16169070]; RAF1 (IP) [PMID 16189514]; PTPN1 (IP) [PMID 16189514]; PIK3CD [PMID 19561613]; XRCC6 (IP) [PMID 16169070]